SynGO synapse annotation of Il1rapl1
GO-CAM causal activity model. Organism: Rattus norvegicus.
Rationale: Fig. 1i IL1RAPL1 coimmunoprecipitates with PSD-95 Fig. 2c Il1RAPL1 colocalizes with PSD-95 Literal: "Finally, the interaction between IL1RAPL1 and PSD-95 was biochemically proven by pull-down and immunoprecipitation experiments in transfected COS-7 cells and in vivo from neuronal protein extract." "The endogenous IL1RAPL1 mostly colocalized with PSD-95 and Shank proteins (percent of IL1RAPL1 colocalization with PSD-95" 7/6/2017 Pim - PSD-95 is a marker protein for glutamatergic synapses. - IL1RAPL1 has a TM domain.. Experimental description: Coimmunoprecipitatiopn experiments are made in rat brain extract. Colocalization with endogenous PDD-95 is made in rat hippocampal neurons. Literal form M&M "Low-density hippocampal neuronal cultures were prepared from E18-E19 rat hippocampi as previously described"
Gene products: Il1rapl1

Annotated activities:
1. activity of Il1rapl1 [cell-based assay, confocal microscopy, direct assay, immunodetection assay: PMID 20096586]
   occurs in: postsynaptic density membrane (part of glutamatergic synapse (part of brain)) [PMID 20096586]

2. activity of Il1rapl1 [cell-based assay, confocal microscopy, direct assay, immunodetection assay: PMID 20096586]
   occurs in: postsynaptic density membrane (part of glutamatergic synapse (part of hippocampal formation)) [PMID 20096586]